Amino-acid degradation in Salmonella typhi

Class: Amino-acid degradation

Member: Glutarate 2-hydroxylase, gene glaH (STY2909), UniProt Q8Z4G0, EC 1.14.11.64
  glutarate + 2-oxoglutarate + O2 => (S)-2-hydroxyglutarate + succinate + CO2 [RHEA:13821]
  Cofactors: Fe(2+)
  Function: Acts as an alpha-ketoglutarate-dependent dioxygenase catalyzing hydroxylation of glutarate (GA) to L-2-hydroxyglutarate (L2HG). Functions in a L-lysine degradation pathway that proceeds via cadaverine, glutarate and L-2-hydroxyglutarate.
  Evidence for the pathway: by sequence model
Member: Gamma-aminobutyraldehyde dehydrogenase, gene patD (STY1467), UniProt Q8Z747, EC 1.2.1.19, 1.2.1.-
  4-aminobutanal + NAD(+) + H2O => 4-aminobutanoate + NADH + 2 H(+) [RHEA:19105]
  5-aminopentanal + NAD(+) + H2O => 5-aminopentanoate + NADH + 2 H(+) [RHEA:61632]
  Evidence for the pathway: by sequence model
